MNXR104975: Trithionate Exchange

Reaction: trithionate [side 1] = trithionate [side 2]
Mass and charge balanced. Transport between compartments.

The same reaction in each source database:
- BiGG EX_tton_e (Trithionate Exchange): Trithionate [model boundary] = Trithionate [extracellular]
- BiGG TTONtex (Trithionate transport): Trithionate [periplasm] = Trithionate [extracellular]
